a beta-D-Gal-(1<->1')-ceramide + 3'-phosphoadenylyl sulfate = 1-(3-O-sulfo-beta-D-galactosyl)-ceramide + adenosine 3',5'-bisphosphate + H(+)
Rhea reaction RHEA:43304

Participants:
- a beta-D-Gal-(1<->1')-ceramide [β-galactosylceramide]: CHEBI:143593; formula C10H17NO8R2, charge 0; SMILES [1*]C(=O)N[C@@H](CO[C@@H]1O[C@H](CO)[C@H](O)[C@H](O)[C@H]1O)[C@@H]([2*])O
- 3'-phosphoadenylyl sulfate [3'-phosphonato-5'-adenylyl sulfate(4−)]: CHEBI:58339; formula C10H11N5O13P2S, charge -4; SMILES Nc1ncnc2c1ncn2[C@@H]1O[C@H](COP(=O)([O-])OS(=O)(=O)[O-])[C@@H](OP(=O)([O-])[O-])[C@H]1O
- 1-(3-O-sulfo-beta-D-galactosyl)-ceramide [1-(3-O-sulfonato-β-D-galactosyl)ceramide(1−)]: CHEBI:82953; formula C10H16NO11SR2, charge -1; SMILES *C(=O)N[C@@H](CO[C@@H]1O[C@H](CO)[C@H](O)[C@H](OS(=O)(=O)[O-])[C@H]1O)[C@@H](*)O
- adenosine 3',5'-bisphosphate [adenosine 3',5'-bismonophosphate(4−)]: CHEBI:58343; formula C10H11N5O10P2, charge -4; SMILES Nc1ncnc2c1ncn2[C@@H]1O[C@H](COP(=O)([O-])[O-])[C@@H](OP(=O)([O-])[O-])[C@H]1O
- H(+) [hydron]: CHEBI:15378; formula H, charge 1; SMILES [H+]
Reaction SMILES (left to right): [1*]C(=O)N[C@@H](CO[C@@H]1O[C@H](CO)[C@H](O)[C@H](O)[C@H]1O)[C@@H]([2*])O.NC1=NC=NC2=C1N=CN2[C@@H]1O[C@H](COP(=O)([O-])OS(=O)(=O)[O-])[C@@H](OP(=O)([O-])[O-])[C@H]1O>>*C(=O)N[C@@H](CO[C@@H]1O[C@H](CO)[C@H](O)[C@H](OS(=O)(=O)[O-])[C@H]1O)[C@@H](*)O.NC1=NC=NC2=C1N=CN2[C@@H]1O[C@H](COP(=O)([O-])[O-])[C@@H](OP(=O)([O-])[O-])[C@H]1O.[H+]
Status: approved, chemically balanced.
Gene Ontology function: GO:0001733 galactosylceramide sulfotransferase activity
General form of 1 reaction(s):
- a beta-D-galactosyl-(1<->1')-N-acylsphing-4-enine + 3'-phosphoadenylyl sulfate = an N-acyl-1-beta-D-(3-O-sulfo)-galactosyl-sphing-4-enine + adenosine 3',5'-bisphosphate + H(+) (RHEA:20613)

Enzymes curated in Swiss-Prot (3 proteins, 3 organisms):
- Homo sapiens (Human): GAL3ST1, Galactosylceramide sulfotransferase (Q99999; physiological direction left-to-right; experimental; PMID:9030544)
- Bos taurus (Bovine): GAL3ST1, Galactosylceramide sulfotransferase (A6QNK1; physiological direction left-to-right; by similarity)
- Mus musculus (Mouse): Gal3st1, Galactosylceramide sulfotransferase (Q9JHE4; physiological direction left-to-right; by similarity)

Literature: PMID:9030544
